A KEGG ortholog group

## Pathways
* ABC transporters (map02010)

## Functional classification
* KEGG Orthology (KO) > Brite Hierarchies > Protein families: signaling and cellular processes > Transporters
* Transporters > ABC transporters, prokaryotic type > ABC-2 type and other transporters > Capsular polysaccharide transporter

This ortholog is capsular polysaccharide transport system permease protein.
KEGG ortholog K09688
Symbol: kpsM

## Cross-references
* COG: COG1682
* TC: 3.A.1.101

## References
* Frosch M et al. Evidence for a common molecular origin of the capsule gene loci in gram-negative bacteria expressing group II capsular polysaccharides. Mol Microbiol 5:1251-63 (1991) PMID:1659649
